A mathematical model (Encephalitozoon cuniculi)

393. R00698: Oxygen [cytosol] + 2 L-Phenylalanine [cytosol] <=> 2 CO2 [cytosol] + 2 2-Phenylacetamide [cytosol]
   rate = dummy
   with dummy = 1 time
   KEGG R00698
394. R00695: L-Aspartate [cytosol] + Phenylpyruvate [cytosol] <=> Oxaloacetate [cytosol] + L-Phenylalanine [cytosol]
   rate = dummy
   with dummy = 1 time
   KEGG R00695
395. R00597: S-Adenosyl-L-methionine [cytosol] + tRNA guanine [cytosol] <=> tRNA containing N1-methylguanine [cytosol] + S-Adenosyl-L-homocysteine [cytosol]
   rate = dummy
   with dummy = 1 time
   KEGG R00597
396. R00238: 2 Acetyl-CoA [cytosol] <=> CoA [cytosol] + Acetoacetyl-CoA [cytosol]
   rate = dummy
   with dummy = 1 time
   KEGG R00238
397. R00598: S-Adenosyl-L-methionine [cytosol] + tRNA guanine [cytosol] <=> S-Adenosyl-L-homocysteine [cytosol] + tRNA containing N2-methylguanine [cytosol]
   rate = dummy
   with dummy = 1 time
   KEGG R00598
398. R03875: S-Adenosyl-L-methionine [cytosol] + Protein lysine [cytosol] <=> S-Adenosyl-L-homocysteine [cytosol] + Protein N6-methyl-L-lysine [cytosol]
   rate = dummy
   with dummy = 1 time
   KEGG R03875
399. R01309: Phosphatidylcholine [cytosol] + 2 H2O [cytosol] <=> sn-glycero-3-Phosphocholine [cytosol] + 2 Fatty acid [cytosol] + 4 H+ [cytosol]
   rate = dummy
   with dummy = 1 time
   KEGG R01309
400. R01658: Isopentenyl diphosphate [cytosol] + Dimethylallyl diphosphate [cytosol] <=> Diphosphate [cytosol] + Geranyl diphosphate [cytosol]
   rate = dummy
   with dummy = 1 time
   KEGG R01658
401. R00335: H2O [cytosol] + GTP [cytosol] <=> 2 H+ [cytosol] + GDP [cytosol] + Orthophosphate [cytosol]
   rate = dummy
   with dummy = 1 time
   KEGG R00335
402. R01652: CO2 [cytosol] + 4-Methyl-2-oxopentanoate [cytosol] <=> 2S)-2-Isopropyl-3-oxosuccinate [cytosol]
   rate = dummy
   with dummy = 1 time
   KEGG R01652
403. R02874: Squalene [cytosol] + 2 H+ [cytosol] + Oxygen [cytosol] + NADPH [cytosol] <=> NADP+ [cytosol] + H2O [cytosol] + S)-2,3-Epoxysqualene [cytosol]
   rate = dummy
   with dummy = 1 time
   KEGG R02874
404. R02326: ATP [cytosol] + dCDP [cytosol] <=> dCTP [cytosol] + ADP [cytosol]
   rate = dummy
   with dummy = 1 time
   KEGG R02326
405. R02320: Nucleoside triphosphate [cytosol] + Pyruvate [cytosol] <=> NDP [cytosol] + Phosphoenolpyruvate [cytosol]
   rate = dummy
   with dummy = 1 time
   KEGG R02320
406. R08620: 2-(2'-Methylthio)ethylmalic acid [cytosol] <=> 3-(2'-Methylthio)ethylmalic acid [cytosol]
   rate = dummy
   with dummy = 1 time
   KEGG R08620
407. R07603: S)-3-Methyl-2-oxopentanoic acid [cytosol] + Thiamin diphosphate [cytosol] <=> 2-Methyl-1-hydroxybutyl-ThPP [cytosol] + CO2 [cytosol]
   rate = dummy
   with dummy = 1 time
   KEGG R07603
408. R00156: ATP [cytosol] + UDP [cytosol] <=> ADP [cytosol] + UTP [cytosol]
   rate = dummy
   with dummy = 1 time
   KEGG R00156
409. R05537: CoA [cytosol] + FAD [cytosol] + NAD+ [cytosol] + ATP [cytosol] + 2 H2O [cytosol] + 3-(2-Hydroxyphenyl)propanoate [cytosol] <=> Acetyl-CoA [cytosol] + Diphosphate [cytosol] + AMP [cytosol] + 4 H+ [cytosol] + NADH [cytosol] + FADH2 [cytosol] + Salicylate [cytosol]
   rate = dummy
   with dummy = 1 time
   KEGG R05537
410. R02447: S-Benzoate coenzyme A [cytosol] + 3 Malonyl-CoA [cytosol] <=> 4 CoA [cytosol] + 2,4,6-Trihydroxybenzophenone [cytosol] + 3 CO2 [cytosol]
   rate = dummy
   with dummy = 1 time
   KEGG R02447
411. R00014: Thiamin diphosphate [cytosol] + Pyruvate [cytosol] <=> 2-(alpha-Hydroxyethyl)thiamine diphosphate [cytosol] + CO2 [cytosol]
   rate = dummy
   with dummy = 1 time
   KEGG R00014
412. R00158: UMP [cytosol] + ATP [cytosol] <=> UDP [cytosol] + ADP [cytosol]
   rate = dummy
   with dummy = 1 time
   KEGG R00158
413. R00010: alpha,alpha-Trehalose [cytosol] + H2O [cytosol] <=> 2 D-Glucose [cytosol] + 2 H+ [cytosol]
   rate = dummy
   with dummy = 1 time
   KEGG R00010
414. R03139: H+ [cytosol] + Oxygen [cytosol] + H2O [cytosol] + 1,3-Diaminopropane [cytosol] <=> H2O2 [cytosol] + NH3 [cytosol] + 3-Aminopropanal [cytosol]
   rate = dummy
   with dummy = 1 time
   KEGG R03139
415. R00332: ATP [cytosol] + GMP [cytosol] <=> GDP [cytosol] + ADP [cytosol]
   rate = dummy
   with dummy = 1 time
   KEGG R00332
416. R00330: GDP [cytosol] + ATP [cytosol] <=> GTP [cytosol] + ADP [cytosol]
   rate = dummy
   with dummy = 1 time
   KEGG R00330
417. R01390: CO2 [cytosol] + Hydroxypyruvate [cytosol] <=> Dihydroxyfumarate [cytosol]
   rate = dummy
   with dummy = 1 time
   KEGG R01390
418. R05577: ATP [cytosol] + tRNA(Asp) [cytosol] + L-Aspartate [cytosol] <=> Diphosphate [cytosol] + AMP [cytosol] + L-Aspartyl-tRNA(Asp) [cytosol]
   rate = dummy
   with dummy = 1 time
   KEGG R05577
419. R00760: ATP [cytosol] + D-Fructose [cytosol] <=> D-Fructose 6-phosphate [cytosol] + ADP [cytosol]
   rate = dummy
   with dummy = 1 time
   KEGG R00760
420. R00236: CoA [cytosol] + Acetyl adenylate [cytosol] <=> Acetyl-CoA [cytosol] + AMP [cytosol]
   rate = dummy
   with dummy = 1 time
   KEGG R00236
421. R00235: CoA [cytosol] + ATP [cytosol] + Acetate [cytosol] <=> Acetyl-CoA [cytosol] + Diphosphate [cytosol] + AMP [cytosol]
   rate = dummy
   with dummy = 1 time
   KEGG R00235
422. R00234: Acetyl-CoA [cytosol] + Peptide [cytosol] <=> CoA [cytosol] + Nalpha-Acetylpeptide [cytosol]
   rate = dummy
   with dummy = 1 time
   KEGG R00234
423. R07937: Acetyl-CoA [cytosol] + 4Z,7Z,10Z,13Z,16Z,19Z)-Docosahexaenoyl-CoA [cytosol] <=> CoA [cytosol] + 6Z,9Z,12Z,15Z,18Z,21Z)-3-Oxotetracosahexa-6,9,12,15,18,21-enoyl-CoA [cytosol]
   rate = dummy
   with dummy = 1 time
   KEGG R07937
424. R04250: Carbonic acid [cytosol] + 2-Aminoethylphosphonate [cytosol] + 6 H+ [cytosol] <=> N-Monomethyl-2-aminoethylphosphonate [cytosol] + 3 H2O [cytosol]
   rate = dummy
   with dummy = 1 time
   KEGG R04250
425. R03348: CO2 [cytosol] + Diphosphate [cytosol] + Nicotinate D-ribonucleotide [cytosol] <=> 5-Phospho-alpha-D-ribose 1-diphosphate [cytosol] + Pyridine-2,3-dicarboxylate [cytosol]
   rate = dummy
   with dummy = 1 time
   KEGG R03348
426. R00767: CTP [cytosol] + D-Fructose 6-phosphate [cytosol] <=> D-Fructose 1,6-bisphosphate [cytosol] + CDP [cytosol]
   rate = dummy
   with dummy = 1 time
   KEGG R00767
427. R04769: 7-O-Acetylsalutaridinol [cytosol] <=> Thebaine [cytosol] + Acetate [cytosol]
   rate = dummy
   with dummy = 1 time
   KEGG R04769
428. R01496: Sphingosine [cytosol] + Acyl-CoA [cytosol] <=> CoA [cytosol] + N-Acylsphingosine [cytosol]
   rate = dummy
   with dummy = 1 time
   KEGG R01496
429. R08796: Malonyl-CoA [cytosol] + H2O [cytosol] + p-Coumaroyl-CoA [cytosol] + Hexanoyl-CoA [cytosol] <=> 3 CoA [cytosol] + 2 CO2 [cytosol] + 2 H+ [cytosol] + 1-(4-Hydroxyphenyl)-1-decene-3,5-dione [cytosol]
   rate = dummy
   with dummy = 1 time
   KEGG R08796
430. R07505: NADP+ [cytosol] + Episterol [cytosol] <=> NADPH [cytosol] + 5,7,24(28)-Ergostatrienol [cytosol] + H+ [cytosol]
   rate = dummy
   with dummy = 1 time
   KEGG R07505
431. R04701: 6-Hydroxyprotopine [cytosol] + 4 H+ [cytosol] <=> Dihydrosanguinarine [cytosol] + 2 H2O [cytosol]
   rate = dummy
   with dummy = 1 time
   KEGG R04701
432. R01470: sn-glycero-3-Phosphoethanolamine [cytosol] + H2O [cytosol] <=> Ethanolamine [cytosol] + sn-Glycerol 3-phosphate [cytosol] + 2 H+ [cytosol]
   rate = dummy
   with dummy = 1 time
   KEGG R01470
433. R02654: UDP-N-acetyl-D-glucosamine [cytosol] + 1-Phosphatidyl-D-myo-inositol [cytosol] <=> N-Acetyl-D-glucosaminylphosphatidylinositol [cytosol] + UDP [cytosol]
   rate = dummy
   with dummy = 1 time
   KEGG R02654
434. R01577: D-Arabinose [cytosol] <=> D-Ribulose [cytosol]
   rate = dummy
   with dummy = 1 time
   KEGG R01577
435. R01575: D-Arabinose [cytosol] + NADP+ [cytosol] <=> NADPH [cytosol] + D-Arabinono-1,4-lactone [cytosol]
   rate = dummy
   with dummy = 1 time
   KEGG R01575
436. R01574: D-Arabinose [cytosol] + NAD+ [cytosol] <=> D-Arabinono-1,4-lactone [cytosol] + NADH [cytosol]
   rate = dummy
   with dummy = 1 time
   KEGG R01574
437. R05098: 6-Hydroxyhexan-6-olide [cytosol] <=> Adipate semialdehyde [cytosol]
   rate = dummy
   with dummy = 1 time
   KEGG R05098
438. R00529: ATP [cytosol] + Sulfate [cytosol] <=> Adenylyl sulfate [cytosol] + Diphosphate [cytosol]
   rate = dummy
   with dummy = 1 time
   KEGG R00529
439. R00483: NH3 [cytosol] + ATP [cytosol] + L-Aspartate [cytosol] <=> Diphosphate [cytosol] + AMP [cytosol] + 3 H+ [cytosol] + L-Asparagine [cytosol]
   rate = dummy
   with dummy = 1 time
   KEGG R00483
440. R02060: alpha-D-Glucosamine 1-phosphate [cytosol] <=> D-Glucosamine 6-phosphate [cytosol]
   rate = dummy
   with dummy = 1 time
   KEGG R02060
441. R02061: Isopentenyl diphosphate [cytosol] + trans,trans-Farnesyl diphosphate [cytosol] <=> Diphosphate [cytosol] + Geranylgeranyl diphosphate [cytosol]
   rate = dummy
   with dummy = 1 time
   KEGG R02061
442. R08829: Dopaxanthin quinone [cytosol] <=> Betanidin [cytosol]
   rate = dummy
   with dummy = 1 time
   KEGG R08829
443. R02865: D-Sorbitol [cytosol] + ATP [cytosol] <=> Sorbitol 6-phosphate [cytosol] + ADP [cytosol]
   rate = dummy
   with dummy = 1 time
   KEGG R02865
444. R05802: 1-Phosphatidyl-1D-myo-inositol 3-phosphate [cytosol] + ATP [cytosol] <=> 1-Phosphatidyl-1D-myo-inositol 3,5-bisphosphate [cytosol] + ADP [cytosol]
   rate = dummy
   with dummy = 1 time
   KEGG R05802
445. R08749: Isopentenyl diphosphate [cytosol] + di-trans,poly-cis-Pentaprenyl diphosphate [cytosol] <=> di-trans,poly-cis-Hexaprenyl diphosphate [cytosol] + Diphosphate [cytosol]
   rate = dummy
   with dummy = 1 time
   KEGG R08749
446. R08748: Isopentenyl diphosphate [cytosol] + trans,trans,cis-Geranylgeranyl diphosphate [cytosol] <=> Diphosphate [cytosol] + di-trans,poly-cis-Pentaprenyl diphosphate [cytosol]
   rate = dummy
   with dummy = 1 time
   KEGG R08748
447. R00876: D-Fructose [cytosol] + ITP [cytosol] <=> D-Fructose 6-phosphate [cytosol] + IDP [cytosol]
   rate = dummy
   with dummy = 1 time
   KEGG R00876
448. R02101: 5,10-Methylenetetrahydrofolate [cytosol] + dUMP [cytosol] <=> dTMP [cytosol] + Dihydrofolate [cytosol] + H+ [cytosol]
   rate = dummy
   with dummy = 1 time
   KEGG R02101
449. R02100: dUTP [cytosol] + H2O [cytosol] <=> Diphosphate [cytosol] + dUMP [cytosol] + 2 H+ [cytosol]
   rate = dummy
   with dummy = 1 time
   KEGG R02100
450. R05484: 2,4,5-Trichloro-2,5-cyclohexadiene-1-ol [cytosol] + H+ [cytosol] <=> 2,5-Dichlorophenol [cytosol] + Hydrochloric acid [cytosol]
   rate = dummy
   with dummy = 1 time
   KEGG R05484
451. R05483: Hydrochloric acid [cytosol] + 1,2,4-Trichlorobenzene [cytosol] <=> H+ [cytosol] + 1,3,4,6-Tetrachloro-1,4-cyclohexadiene [cytosol]
   rate = dummy
   with dummy = 1 time
   KEGG R05483
452. R04779: ATP [cytosol] + beta-D-Fructose 6-phosphate [cytosol] <=> beta-D-Fructose 1,6-bisphosphate [cytosol] + ADP [cytosol]
   rate = dummy
   with dummy = 1 time
   KEGG R04779
453. R07599: Thiamin diphosphate [cytosol] + 3-Methyl-2-oxobutanoic acid [cytosol] <=> CO2 [cytosol] + 2-Methyl-1-hydroxypropyl-ThPP [cytosol]
   rate = dummy
   with dummy = 1 time
   KEGG R07599
454. R06830: 2-Aminomalonate semialdehyde [cytosol] + H+ [cytosol] <=> CO2 [cytosol] + Aminoacetaldehyde [cytosol]
   rate = dummy
   with dummy = 1 time
   KEGG R06830
455. R04773: Selenomethionine [cytosol] + ATP [cytosol] + tRNA(Met) [cytosol] <=> Diphosphate [cytosol] + AMP [cytosol] + Selenomethionyl-tRNA(Met) [cytosol]
   rate = dummy
   with dummy = 1 time
   KEGG R04773
456. R04770: H+ [cytosol] + Selenomethionine [cytosol] + H2O [cytosol] <=> NH3 [cytosol] + 2-Oxobutanoate [cytosol] + Methaneselenol [cytosol]
   rate = dummy
   with dummy = 1 time
   KEGG R04770
457. R01318: Acyl-CoA [cytosol] + 1-Acyl-sn-glycero-3-phosphocholine [cytosol] <=> CoA [cytosol] + Phosphatidylcholine [cytosol]
   rate = dummy
   with dummy = 1 time
   KEGG R01318
458. R00416: N-Acetyl-alpha-D-glucosamine 1-phosphate [cytosol] + UTP [cytosol] <=> UDP-N-acetyl-D-glucosamine [cytosol] + Diphosphate [cytosol]
   rate = dummy
   with dummy = 1 time
   KEGG R00416
459. R01547: ATP [cytosol] + dAMP [cytosol] <=> dADP [cytosol] + ADP [cytosol]
   rate = dummy
   with dummy = 1 time
   KEGG R01547
460. R08637: 2-Aminobut-2-enoate [cytosol] + H2O [cytosol] + H+ [cytosol] <=> 2-Oxobutanoate [cytosol] + NH3 [cytosol]
   rate = dummy
   with dummy = 1 time
   KEGG R08637
461. R01827: Sedoheptulose 7-phosphate [cytosol] + D-Glyceraldehyde 3-phosphate [cytosol] <=> beta-D-Fructose 6-phosphate [cytosol] + D-Erythrose 4-phosphate [cytosol]
   rate = dummy
   with dummy = 1 time
   KEGG R01827
462. R01829: Sedoheptulose 1,7-bisphosphate [cytosol] + H+ [cytosol] <=> Glycerone phosphate [cytosol] + D-Erythrose 4-phosphate [cytosol]
   rate = dummy
   with dummy = 1 time
   KEGG R01829
463. R07291: 1-Acyl-sn-glycero-3-phosphocholine [cytosol] + H2O [cytosol] <=> sn-glycero-3-Phosphocholine [cytosol] + Carboxylate [cytosol] + 2 H+ [cytosol]
   rate = dummy
   with dummy = 1 time
   KEGG R07291
464. R08639: D-Glucose 1-phosphate [cytosol] <=> D-Glucose 6-phosphate [cytosol]
   rate = dummy
   with dummy = 1 time
   KEGG R08639
465. R07477: NAD+ [cytosol] + Spermidine [cytosol] <=> NADH [cytosol] + Dehydrospermidine [cytosol]
   rate = dummy
   with dummy = 1 time
   KEGG R07477
466. R04457: 4 H+ [cytosol] + 3,4-Dihydroxy-2-butanone 4-phosphate [cytosol] + 5-Amino-6-(1-D-ribitylamino)uracil [cytosol] <=> Orthophosphate [cytosol] + 2 H2O [cytosol] + 6,7-Dimethyl-8-(1-D-ribityl)lumazine [cytosol]
   rate = dummy
   with dummy = 1 time
   KEGG R04457
467. R00899: Cys-Gly [cytosol] + H2O [cytosol] <=> Glycine [cytosol] + L-Cysteine [cytosol] + 2 H+ [cytosol]
   rate = dummy
   with dummy = 1 time
   KEGG R00899
468. R04458: 4 H2O [cytosol] + p-Benzoquinone [cytosol] + 6,7-Dimethyl-8-(1-D-ribityl)lumazine [cytosol] <=> 7-Hydroxy-6-methyl-8-ribityl lumazine [cytosol] + 8 H+ [cytosol] + p-Benzenediol [cytosol] + Carbonic acid [cytosol]
   rate = dummy
   with dummy = 1 time
   KEGG R04458
469. R07478: N-(4-Aminobutylidene)-[eIF5A-precursor]-lysine [cytosol] + NADH [cytosol] <=> NAD+ [cytosol] + eIF5A-precursor]-deoxyhypusine [cytosol]
   rate = dummy
   with dummy = 1 time
   KEGG R07478
470. R07479: eIF5A-precursor]-lysine [cytosol] + Dehydrospermidine [cytosol] <=> 1,3-Diaminopropane [cytosol] + N-(4-Aminobutylidene)-[eIF5A-precursor]-lysine [cytosol]
   rate = dummy
   with dummy = 1 time
   KEGG R07479
471. R00057: Oxygen [cytosol] + 2 R'C(R)SH [cytosol] <=> H2O2 [cytosol] + R'C(R)S-S(R)CR' [cytosol]
   rate = dummy
   with dummy = 1 time
   KEGG R00057
472. R08953: Aldosterone [cytosol] + H+ [cytosol] <=> Aldosterone hemiacetal [cytosol]
   rate = dummy
   with dummy = 1 time
   KEGG R08953
473. R08818: Betalamic acid [cytosol] + cyclo-Dopa-glucuronylglucoside [cytosol] + 2 H+ [cytosol] <=> Amaranthin [cytosol] + H2O [cytosol]
   rate = dummy
   with dummy = 1 time
   KEGG R08818
474. R07376: L-Serine [cytosol] + Phosphatidylethanolamine [cytosol] <=> Phosphatidylserine [cytosol] + Ethanolamine [cytosol]
   rate = dummy
   with dummy = 1 time
   KEGG R07376
475. R05578: L-Glutamate [cytosol] + ATP [cytosol] + tRNA(Glu) [cytosol] <=> Diphosphate [cytosol] + AMP [cytosol] + L-Glutamyl-tRNA(Glu) [cytosol]
   rate = dummy
   with dummy = 1 time
   KEGG R05578
476. R02367: Palmitoyl-CoA [cytosol] + Retinol [cytosol] <=> CoA [cytosol] + Retinyl palmitate [cytosol]
   rate = dummy
   with dummy = 1 time
   KEGG R02367
477. R02366: Acyl-CoA [cytosol] + Retinol [cytosol] <=> CoA [cytosol] + Retinyl ester [cytosol]
   rate = dummy
   with dummy = 1 time
   KEGG R02366
478. R04090: S-(2-Hydroxyacyl)glutathione [cytosol] + H2O [cytosol] <=> 2-Hydroxy carboxylate [cytosol] + Glutathione [cytosol] + 2 H+ [cytosol]
   rate = dummy
   with dummy = 1 time
   KEGG R04090
479. R02568: D-Fructose 1-phosphate [cytosol] + H+ [cytosol] <=> D-Glyceraldehyde [cytosol] + Glycerone phosphate [cytosol]
   rate = dummy
   with dummy = 1 time
   KEGG R02568
480. R00662: H2O [cytosol] + UTP [cytosol] <=> UMP [cytosol] + 2 H+ [cytosol] + Diphosphate [cytosol]
   rate = dummy
   with dummy = 1 time
   KEGG R00662
481. R04999: cis-2-Hydroxycinnamate [cytosol] + 2 H+ [cytosol] <=> Coumarin [cytosol] + H2O [cytosol]
   rate = dummy
   with dummy = 1 time
   KEGG R04999
482. R03648: tRNA(Asn) [cytosol] + L-Asparagine [cytosol] + ATP [cytosol] <=> Diphosphate [cytosol] + AMP [cytosol] + L-Asparaginyl-tRNA(Asn) [cytosol]
   rate = dummy
   with dummy = 1 time
   KEGG R03648
483. R07506: NADP+ [cytosol] + 5,7,24(28)-Ergostatrienol [cytosol] <=> NADPH [cytosol] + Ergosta-5,7,22,24(28)-tetraen-3beta-ol [cytosol] + 3 H+ [cytosol]
   rate = dummy
   with dummy = 1 time
   KEGG R07506
484. R02003: Geranyl diphosphate [cytosol] + Isopentenyl diphosphate [cytosol] <=> trans,trans-Farnesyl diphosphate [cytosol] + Diphosphate [cytosol]
   rate = dummy
   with dummy = 1 time
   KEGG R02003
485. R01354: ATP [cytosol] + Propanoate [cytosol] <=> Diphosphate [cytosol] + Propionyladenylate [cytosol]
   rate = dummy
   with dummy = 1 time
   KEGG R01354
486. R01056: D-Ribose 5-phosphate [cytosol] <=> D-Ribulose 5-phosphate [cytosol]
   rate = dummy
   with dummy = 1 time
   KEGG R01056
487. R01057: alpha-D-Ribose 1-phosphate [cytosol] <=> D-Ribose 5-phosphate [cytosol]
   rate = dummy
   with dummy = 1 time
   KEGG R01057
488. R03828: 5')ppPur-mRNA [cytosol] + GTP [cytosol] <=> G(5')pppR-RNA [cytosol] + Diphosphate [cytosol]
   rate = dummy
   with dummy = 1 time
   KEGG R03828
489. R02235: Dihydrofolate [cytosol] + NAD+ [cytosol] <=> NADH [cytosol] + Folate [cytosol]
   rate = dummy
   with dummy = 1 time
   KEGG R02235
490. R01687: 5-L-Glutamyl)-peptide [cytosol] + Taurine [cytosol] <=> 5-L-Glutamyl-taurine [cytosol] + Peptide [cytosol]
   rate = dummy
   with dummy = 1 time
   KEGG R01687
491. R04292: Orthophosphate [cytosol] + 2 H2O [cytosol] + Pyridine-2,3-dicarboxylate [cytosol] <=> Iminoaspartate [cytosol] + Glycerone phosphate [cytosol] + 4 H+ [cytosol]
   rate = dummy
   with dummy = 1 time
   KEGG R04292
492. R05506: CoA [cytosol] + Benzoyl acetyl-CoA [cytosol] <=> Acetyl-CoA [cytosol] + S-Benzoate coenzyme A [cytosol]
   rate = dummy
   with dummy = 1 time
   KEGG R05506
493. R08835: Betalamic acid [cytosol] + Dopamine [cytosol] + 2 H+ [cytosol] <=> Miraxanthin-V [cytosol] + H2O [cytosol]
   rate = dummy
   with dummy = 1 time
   KEGG R08835
494. R02687: 1,2-Diacyl-sn-glycerol [cytosol] + H2O [cytosol] <=> 1-Acylglycerol [cytosol] + Fatty acid [cytosol] + 2 H+ [cytosol]
   rate = dummy
   with dummy = 1 time
   KEGG R02687
495. R09037: Acyl-CoA [cytosol] + Monolysocardiolipin [cytosol] <=> CoA [cytosol] + Cardiolipin [cytosol]
   rate = dummy
   with dummy = 1 time
   KEGG R09037
496. R02317: S)-2,3,4,5-Tetrahydropyridine-2-carboxylate [cytosol] + H2O [cytosol] <=> L-2-Aminoadipate 6-semialdehyde [cytosol] + H+ [cytosol]
   rate = dummy
   with dummy = 1 time
   KEGG R02317
497. R08837: 4,5-seco-Dopa [cytosol] + H+ [cytosol] <=> Betalamic acid [cytosol] + H2O [cytosol]
   rate = dummy
   with dummy = 1 time
   KEGG R08837
498. R02543: Acyl-CoA [cytosol] + Sphingosyl-phosphocholine [cytosol] <=> CoA [cytosol] + Sphingomyelin [cytosol]
   rate = dummy
   with dummy = 1 time
   KEGG R02543
499. R01128: H2O [cytosol] + IMP [cytosol] <=> Hypoxanthine [cytosol] + D-Ribose 5-phosphate [cytosol] + 2 H+ [cytosol]
   rate = dummy
   with dummy = 1 time
   KEGG R01128
500. R00200: ATP [cytosol] + Pyruvate [cytosol] <=> ADP [cytosol] + Phosphoenolpyruvate [cytosol]
   rate = dummy
   with dummy = 1 time
   KEGG R00200
501. R01121: ATP [cytosol] + R)-5-Diphosphomevalonate [cytosol] <=> CO2 [cytosol] + Orthophosphate [cytosol] + ADP [cytosol] + Isopentenyl diphosphate [cytosol]
   rate = dummy
   with dummy = 1 time
   KEGG R01121
502. R01123: Isopentenyl diphosphate [cytosol] <=> Dimethylallyl diphosphate [cytosol]
   rate = dummy
   with dummy = 1 time
   KEGG R01123
503. R00299: ATP [cytosol] + D-Glucose [cytosol] <=> D-Glucose 6-phosphate [cytosol] + ADP [cytosol]
   rate = dummy
   with dummy = 1 time
   KEGG R00299
504. R03502: 1D-1-Guanidino-3-amino-1,3-dideoxy-scyllo-inositol [cytosol] + Pyruvate [cytosol] <=> L-Alanine [cytosol] + 1D-1-Guanidino-1-deoxy-3-dehydro-scyllo-inositol [cytosol]
   rate = dummy
   with dummy = 1 time
   KEGG R03502
505. R04225: S)-3-Methyl-2-oxopentanoic acid [cytosol] + Enzyme N6-(lipoyl)lysine [cytosol] <=> Dihydrolipoyllysine-residue (2-methylpropanoyl)transferase] [cytosol] (C15979) + CO2 [cytosol]
   rate = dummy
   with dummy = 1 time
   KEGG R04225
506. R03314: L-Glutamate 5-semialdehyde [cytosol] + 2 H+ [cytosol] <=> S)-1-Pyrroline-5-carboxylate [cytosol] + H2O [cytosol]
   rate = dummy
   with dummy = 1 time
   KEGG R03314
507. R00939: NADP+ [cytosol] + Tetrahydrofolate [cytosol] <=> NADPH [cytosol] + Dihydrofolate [cytosol]
   rate = dummy
   with dummy = 1 time
   KEGG R00939
508. R05846: 4,21-Dehydrogeissoschizine [cytosol] <=> Cathenamine [cytosol]
   rate = dummy
   with dummy = 1 time
   KEGG R05846
509. R00936: Tetrahydrofolate [cytosol] + NAD+ [cytosol] <=> Dihydrofolate [cytosol] + NADH [cytosol]
   rate = dummy
   with dummy = 1 time
   KEGG R00936
510. R00937: Tetrahydrofolate [cytosol] + 2 NAD+ [cytosol] <=> 2 NADH [cytosol] + Folate [cytosol]
   rate = dummy
   with dummy = 1 time
   KEGG R00937
511. R03319: alpha-D-Hexose 1-phosphate [cytosol] <=> alpha-D-Hexose 6-phosphate [cytosol]
   rate = dummy
   with dummy = 1 time
   KEGG R03319
512. R08218: L-Serine [cytosol] + ATP [cytosol] + tRNA(Sec) [cytosol] <=> Diphosphate [cytosol] + L-Seryl-tRNA(Sec) [cytosol] + AMP [cytosol]
   rate = dummy
   with dummy = 1 time
   KEGG R08218
513. R00836: D-Glucose 6-phosphate [cytosol] + UDP-glucose [cytosol] <=> alpha,alpha'-Trehalose 6-phosphate [cytosol] + UDP [cytosol]
   rate = dummy
   with dummy = 1 time
   KEGG R00836
514. R05231: NADP+ [cytosol] + 6-Hydroxyhexanoic acid [cytosol] <=> NADPH [cytosol] + Adipate semialdehyde [cytosol]
   rate = dummy
   with dummy = 1 time
   KEGG R05231
515. R08358: Dehydroascorbate [cytosol] + Trypanothione [cytosol] <=> Ascorbate [cytosol] + Trypanothione disulfide [cytosol]
   rate = dummy
   with dummy = 1 time
   KEGG R08358
516. R01528: 6-Phospho-D-gluconate [cytosol] + NADP+ [cytosol] <=> CO2 [cytosol] + NADPH [cytosol] + D-Ribulose 5-phosphate [cytosol]
   rate = dummy
   with dummy = 1 time
   KEGG R01528
517. R03916: R-S-Glutathione [cytosol] + H2O [cytosol] <=> R-S-Cysteinylglycine [cytosol] + L-Glutamate [cytosol] + 2 H+ [cytosol]
   rate = dummy
   with dummy = 1 time
   KEGG R03916
518. R00830: Succinyl-CoA [cytosol] + Glycine [cytosol] <=> CoA [cytosol] + 5-Aminolevulinate [cytosol] + CO2 [cytosol]
   rate = dummy
   with dummy = 1 time
   KEGG R00830
519. R03646: tRNA(Arg) [cytosol] + L-Arginine [cytosol] + ATP [cytosol] <=> Diphosphate [cytosol] + AMP [cytosol] + L-Arginyl-tRNA(Arg) [cytosol]
   rate = dummy
   with dummy = 1 time
   KEGG R03646
520. R01229: Diphosphate [cytosol] + GMP [cytosol] <=> 5-Phospho-alpha-D-ribose 1-diphosphate [cytosol] + Guanine [cytosol]
   rate = dummy
   with dummy = 1 time
   KEGG R01229
521. R07086: Benzo[a]pyrene-9,10-oxide [cytosol] <=> 9-Hydroxybenzo[a]pyrene [cytosol]
   rate = dummy
   with dummy = 1 time
   KEGG R07086
522. R02744: sn-glycero-3-Phosphocholine [cytosol] + Carboxylate [cytosol] + 2 H+ [cytosol] <=> 2-Acyl-sn-glycero-3-phosphocholine [cytosol] + H2O [cytosol]
   rate = dummy
   with dummy = 1 time
   KEGG R02744
523. R02747: H2O [cytosol] + 2-Acyl-sn-glycero-3-phosphocholine [cytosol] <=> sn-glycero-3-Phosphocholine [cytosol] + 2 H+ [cytosol] + Fatty acid [cytosol]
   rate = dummy
   with dummy = 1 time
   KEGG R02747
524. R02746: 1-Acyl-sn-glycero-3-phosphocholine [cytosol] + H2O [cytosol] <=> sn-glycero-3-Phosphocholine [cytosol] + Fatty acid [cytosol] + 2 H+ [cytosol]
   rate = dummy
   with dummy = 1 time
   KEGG R02746
525. R02740: alpha-D-Glucose 6-phosphate [cytosol] <=> beta-D-Fructose 6-phosphate [cytosol]
   rate = dummy
   with dummy = 1 time
   KEGG R02740
526. R01986: NADP+ [cytosol] + H2O [cytosol] + 4-Aminobutyraldehyde [cytosol] <=> 3 H+ [cytosol] + NADPH [cytosol] + 4-Aminobutanoate [cytosol]
   rate = dummy
   with dummy = 1 time
   KEGG R01986
527. R08289: Aldoifosfamide [cytosol] + H+ [cytosol] <=> Isophosphamide mustard [cytosol] + Acrolein [cytosol]
   rate = dummy
   with dummy = 1 time
   KEGG R08289
528. R00512: CMP [cytosol] + ATP [cytosol] <=> CDP [cytosol] + ADP [cytosol]
   rate = dummy
   with dummy = 1 time
   KEGG R00512
529. R07012: 1S,2R)-Naphthalene 1,2-oxide [cytosol] <=> beta-Naphthol [cytosol]
   rate = dummy
   with dummy = 1 time
   KEGG R07012
530. R07010: 1S,2R)-Naphthalene 1,2-oxide [cytosol] <=> alpha-Naphthol [cytosol]
   rate = dummy
   with dummy = 1 time
   KEGG R07010
531. R07011: 1R,2S)-Naphthalene 1,2-oxide [cytosol] <=> beta-Naphthol [cytosol]
   rate = dummy
   with dummy = 1 time
   KEGG R07011
532. R05285: 2 Cytochrome c [cytosol] + 2-Chloroethanol [cytosol] <=> Chloroacetaldehyde [cytosol] + 2 Ferrocytochrome c [cytosol]
   rate = dummy
   with dummy = 1 time
   KEGG R05285
533. R02038: CTP [cytosol] + Ethanolamine phosphate [cytosol] <=> Diphosphate [cytosol] + CDP-ethanolamine [cytosol]
   rate = dummy
   with dummy = 1 time
   KEGG R02038
534. R02035: D-Glucono-1,5-lactone 6-phosphate [cytosol] + H2O [cytosol] <=> 2 H+ [cytosol] + 6-Phospho-D-gluconate [cytosol]
   rate = dummy
   with dummy = 1 time
   KEGG R02035
535. R08677: Sulfur [cytosol] + Glutathione [cytosol] <=> S-Sulfanylglutathione [cytosol]
   rate = dummy
   with dummy = 1 time
   KEGG R08677
536. R02030: CDP-diacylglycerol [cytosol] + Phosphatidylglycerol [cytosol] <=> CMP [cytosol] + Cardiolipin [cytosol]
   rate = dummy
   with dummy = 1 time
   KEGG R02030

This is Pitkanen2014 - Metabolic reconstruction of Encephalitozoon cuniculi using CoReCo (BioModels MODEL1302010030).

Organism: Encephalitozoon cuniculi
Publication: doi:10.1371/journal.pcbi.1003465
Annotated as: GO:0044237

Pitkanen2014 - Metabolic reconstruction of Encephalitozoon cuniculi using CoReCo
This model was reconstructed with the CoReCo method (Comparative ReConstruction of genome-scale metabolic networks) from protein sequence and phylogeny data.
This model is described in the article:
Comparative Genome-Scale Reconstruction of Gapless Metabolic Networks for Present and Ancestral Species
Esa Pitkänen, Paula Jouhten, Jian Hou, Muhammad Fahad Syed, Peter Blomberg, Jana Kludas, Merja Oja, Liisa Holm, Merja Penttilä, Juho Rousu, Mikko Arvas
PLoS Comput Biol. 2014 Feb 6;10(2):e1003465
Abstract:
We introduce a novel computational approach, CoReCo, for comparative metabolic reconstruction and provide genome-scale metabolic network models for 49 important fungal species. Leveraging on the exponential growth in sequenced genome availability, our method reconstructs genome-scale gapless metabolic networks simultaneously for a large number of species by integrating sequence data in a probabilistic framework. High reconstruction accuracy is demonstrated by comparisons to the well-curated Saccharomyces cerevisiae consensus model and large-scale knock-out experiments. Our comparative approach is particularly useful in scenarios where the quality of available sequence data is lacking, and when reconstructing evolutionary distant species. Moreover, the reconstructed networks are fully carbon mapped, allowing their use in 13C flux analysis. We demonstrate the functionality and usability of the reconstructed fungal models with computational steady-state biomass production experiment, as these fungi include some of the most important production organisms in industrial biotechnology. In contrast to many existing reconstruction techniques, only minimal manual effort is required before the reconstructed models are usable in flux balance experiments. CoReCo is available at http://esaskar.github.io/CoReCo/. (part 5 of 5)